EXOC4: pathway-derived functional interactions
Reactome functional interaction network. Organism: Homo sapiens.

- EXOC4 acts on [activation] AQP3, AQP5.
- EXOC4 is acted on by [activation, same complex, shared input] RAB11A, RAB8A.
- EXOC4 is acted on by [activation, shared input] RHOQ.
- EXOC4 is acted on by [activation] AFDN, ARF6, C2CD5, CDH1, CTNNA1, CTNNB1, CTNND1, MYH9, MYO5A, NECTIN2, RAB10, RAB13, RAB14, RAC1.
- EXOC4 is acted on by [catalysis, same complex, shared input] MYO1C, RALA.
- EXOC4 is functionally linked, without direction, to [same complex, same reaction] CALM3.
- EXOC4 is functionally linked, without direction, to [same complex, shared input] ASAP1, CNGA2, CNGA4, CNGB1, EXOC1, EXOC2, EXOC3, EXOC5, EXOC6, EXOC7, EXOC8, PKD1, RAB11FIP3, RAB3IP, RHO.
- EXOC4 is functionally linked, without direction, to [same reaction] STX4.
- EXOC4 is functionally linked, without direction, to [shared input] TRIP10.